Heme O biosynthesis in Bacillus cereus (strain Q1)

Class: Porphyrin-containing compound metabolism

Sub-pathway: heme O from protoheme
Step 1 of 1: Protoheme IX farnesyltransferase, gene ctaB (BCQ_3733), UniProt B9IW24, EC 2.5.1.141
  heme b + (2E,6E)-farnesyl diphosphate + H2O = Fe(II)-heme o + diphosphate [RHEA:28070]
  Location: Cell membrane; Multi-pass membrane protein
  Evidence for the pathway: by sequence model
